killer cell lectin-like receptor subfamily A member 7
KEGG ortholog K24238
Symbol: KLRA7, Ly49G2

Pathways
* Natural killer cell mediated cytotoxicity (map04650)

Functional classification
* KEGG Orthology (KO) > Brite Hierarchies > Protein families: signaling and cellular processes > Lectins
* Lectins > C-Type lectins > Gropu 5: NK-cell receptors

Genes in model organisms
* Mus musculus (house mouse): Klra7

References
* Smith HR et al. Ly-49 multigene family expressed by IL-2-activated NK cells. J Immunol 153:1068-79 (1994) PMID:8027540
